Puerarin biosynthetic pathways in P
Integrated Metabolomic and Transcriptomic Analysis of Puerarin Biosynthesis in Pueraria montana var. thomsonii at Different Growth Stages. Xinyi Hu, et al. Genes (Basel). 2023 Dec;14(12). PMC10742406, F3

Puerarin biosynthetic pathways in P. montana var. thomsonii. DEG heatmaps are labeled at each step, and the DAM heatmap is labeled in the lower right corner

Candidate Homo sapiens genes, from OCR of the figure and alias matching: PAM, LRIT1, SHCBP1, LYST, GJB2
